TAPBP
Organism: Homo sapiens
Identifier: O15533
Protein name: Tapasin

Regulation collected from pathway and interaction resources:
TAP1 (Antigen peptide transporter 1) acts on TAPBP [BioGRID, HINT, HPRD, IntAct, KEGG, Macrophage, SPIKE, Wang; PMID 12213826, 17055437, 18802093, 19201886, 16828748, 10618487, 17145710]
PDIA3 (Protein disulfide-isomerase A3) acts on TAPBP [HINT, Macrophage, SPIKE; PMID 17170699, 19119025, 29107940, 35948544, 36104323, 10618487]
B2M (Beta-2-microglobulin) acts on TAPBP [HINT, Macrophage; PMID 29107940, 35948544, 36104323, 36115831, 10618487]
TAP2 (Antigen peptide transporter 2) acts on TAPBP [HINT, HPRD, IntAct, Macrophage, SPIKE, Wang; PMID 12213826, 19201886, 16828748, 10618487, 17145710]
CALR (Calreticulin) acts on TAPBP [BioGRID, HINT, HPRD, Macrophage; PMID 8769474, 29107940, 35948544, 10618487]
IRF1 (Interferon regulatory factor 1) induces transcription of TAPBP [ARACNe-GTEx, ExTRI, TRRUST, DoRothEA confidence D; PMID 12095710, 12942211, 18694960]
E2F1 (Transcription factor E2F1) represses transcription of TAPBP [ExTRI, NTNU.Curated, PAZAR, TFactS, DoRothEA confidence D; PMID 20663889]
EP300 (Histone acetyltransferase p300) represses transcription of TAPBP [TFactS; PMID 20663889]
NFKB1 complex induces transcription of TAPBP [ExTRI, TRRUST; PMID 18694960]
NFKB1 (Nuclear factor NF-kappa-B p105 subunit) induces transcription of TAPBP [ENCODE-proximal, TRRUST, DoRothEA confidence D; PMID 18694960]
NFKB1+NFKB2 complex induces transcription of TAPBP [ExTRI, TRRUST; PMID 18694960]
NFKB1+REL complex induces transcription of TAPBP [ExTRI, TRRUST; PMID 18694960]
NFKB1+RELA complex induces transcription of TAPBP [ExTRI, TRRUST; PMID 18694960]
NFKB1+RELB complex induces transcription of TAPBP [ExTRI, TRRUST; PMID 18694960]
NFKB2 complex induces transcription of TAPBP [ExTRI, TRRUST; PMID 18694960]
NFKB2+REL complex induces transcription of TAPBP [ExTRI, TRRUST; PMID 18694960]
NFKB2+RELA complex induces transcription of TAPBP [ExTRI, TRRUST; PMID 18694960]
NFKB2+RELB complex induces transcription of TAPBP [ExTRI, TRRUST; PMID 18694960]
REL complex induces transcription of TAPBP [ExTRI, TRRUST; PMID 18694960]
RELA complex induces transcription of TAPBP [ExTRI, TRRUST; PMID 18694960]
RELA (Transcription factor p65) induces transcription of TAPBP [HOCOMOCO, JASPAR, TRRUST, DoRothEA confidence C; PMID 18694960]
RELA+RELB complex induces transcription of TAPBP [ExTRI, TRRUST; PMID 18694960]
RELB complex induces transcription of TAPBP [ExTRI, TRRUST; PMID 18694960]
REL+RELA complex induces transcription of TAPBP [ExTRI, TRRUST; PMID 18694960]
REL+RELB complex induces transcription of TAPBP [ExTRI, TRRUST; PMID 18694960]
Binding partners, no direction known: COPB1 [HPRD, SPIKE; PMID 11884415, 16713569]; HLA-A [HINT, HPRD, IntAct, KEGG, Lit-BM-17, Wang; PMID 24163410, 29107940, 35948544, 8769474, 26439010]; HLA-B [HINT, Wang; PMID 33961781, 36115831]; HLA-C [HPRD, Wang; PMID 8769474]

Intercellular roles and location: intracellular, transmembrane, transmembrane predicted